NF-kappa B signaling pathway
Signed signalling graph, receptors to effectors. Organism: Homo sapiens.

RELB NFKB2 activates (+) CCL21; CCL19; TNFSF13B; ICAM1; CCL13; CXCL12
CXCL12 activates (+) Chemotaxis
CCL13 activates (+) Inflammatory response
ICAM1 activates (+) Host-virus interaction
TNFSF13B activates (+) Immunity
CCL19 activates (+) Inflammatory response
CCL21 activates (+) Inflammatory response
BIRC2 (any of BIRC2, BIRC3) inhibits (-) LTBR TRAF2 TRAF3; TNFRSF13C TRAF2 TRAF3
LTA LTB activates (+) LTBR TRAF2 TRAF5; LTBR TRAF2 TRAF3
TNFSF14 activates (+) LTBR TRAF2 TRAF5; LTBR TRAF2 TRAF3
LTBR TRAF2 TRAF3 activates (+) MAP3K14
LTBR TRAF2 TRAF5 activates (+) MAP3K14
MAP3K14 activates (+) MAP3K7 TAB1
CD40LG activates (+) CD40 TRAF2 TRAF3; CD40 TRAF6
CD40 TRAF6 activates (+) MAP3K7 TAB1
BIRC2 (any of BIRC2, BIRC3) inhibits (-) CD40 TRAF2 TRAF3
CD40 TRAF2 TRAF3 activates (+) MAP3K14
BIRC2 (any of BIRC2, BIRC3) inhibits (-) TRADD TRAF2 RIPK1
TRIM25 inhibits (-) DDX58
DDX58 activates (+) TRAF2
TRAF2 (any of TRAF2, TRAF6) activates (+) MAP3K7 TAB1
IL1B activates (+) IL1R1
IL1R1 activates (+) IRAK1 MYD88 TRAF6
IRAK1 MYD88 TRAF6 (any of IRAK1, IRAK4, MYD88, TRAF6) activates (+) MAP3K7 TAB1
TNF activates (+) TNFRSF1A
TNFRSF1A activates (+) TRADD TRAF2 RIPK1
TRADD TRAF2 RIPK1 (any of TRADD, TRAF2, TRAF5, RIPK1) activates (+) MAP3K7 TAB1
TNFSF13B activates (+) TNFRSF13C TRAF2 TRAF3
TNFRSF13C TRAF2 TRAF3 activates (+) BTK; MAP3K14
BTK activates (+) IKBKG CHUK IKBKB
102723407 SYK activates (+) BTK BLNK
BTK BLNK activates (+) PLCG2
PLCG2 activates (+) Lipid degradation
PRKCB activates (+) CARD11
PRKCQ activates (+) CARD11
CARD11 activates (+) IKBKG CHUK IKBKB
TNFSF11 activates (+) TNFRSF11A TRAF6 TRAF2
TNFRSF11A TRAF6 TRAF2 activates (+) MAP3K14; MAP3K7 TAB1
MAP3K14 activates (+) CHUK
CHUK activates (+) NFKB2
NFKB2 activates (+) Biological rhythms
ZAP70 activates (+) LAT
LAT activates (+) PLCG1
PLCG1 activates (+) Host-virus interaction
CD14 activates (+) TLR4
TLR4 activates (+) TIRAP MYD88; TICAM2 TICAM1
TICAM2 TICAM1 activates (+) RIPK1 TRAF6
RIPK1 TRAF6 activates (+) MAP3K7 TAB1
TIRAP MYD88 activates (+) IRAK1 TRAF6
IRAK1 TRAF6 (any of IRAK1, IRAK4, TRAF6) activates (+) MAP3K7 TAB1
MAP3K7 TAB1 (any of MAP3K7, TAB1, TAB2, TAB3) activates (+) MAP3K7
MAP3K7 activates (+) IKBKG CHUK IKBKB; IKBKB
IKBKB activates (+) NFKBIA
IKBKG CHUK IKBKB activates (+) NFKBIA
NFKBIA activates (+) NFKB1 RELA
NFKB1 RELA activates (+) BCL2A1; XIAP; GADD45B; IL1B; PTGS2; TNF; CCL4L1; VCAM1; CXCL2; NFKB2; BCL2L1; NFKB1; BCL2; BIRC2; NFKBIA; TNFAIP3; TRAF1; CXCL8
CXCL8 activates (+) Inflammatory response
TRAF1 (any of TRAF1, TRAF2) activates (+) Apoptosis
TNFAIP3 activates (+) Inflammatory response
NFKBIA activates (+) Host-virus interaction
BIRC2 (any of BIRC2, BIRC3) activates (+) Apoptosis
BCL2 activates (+) Apoptosis
NFKB1 activates (+) CFLAR
CFLAR activates (+) Apoptosis
BCL2L1 activates (+) Apoptosis
CXCL2 activates (+) Inflammatory response
VCAM1 activates (+) Host-virus interaction
CCL4L1 (any of CCL4L1, CCL4, CCL4L2) activates (+) Inflammatory response
PTGS2 activates (+) Prostaglandin biosynthesis
IL1B activates (+) Inflammatory response
GADD45B activates (+) Apoptosis
XIAP activates (+) Apoptosis
BCL2A1 activates (+) Apoptosis
NFKB1 RELA activates (+) PLAU; BCL2L1
PLAU activates (+) Fibrinolysis
CSNK2A1 (any of CSNK2A1, CSNK2A2, CSNK2B, CSNK2A3) activates (+) NFKBIA
NFKB1 RELA activates (+) BCL2L1; BCL2A1

Genes (81): BCL2, BCL2A1, BCL2L1, BIRC2, BIRC3, BLNK, BTK, CARD11, CCL13, CCL19, CCL21, CCL4, CCL4L1, CCL4L2, CD14, CD40, CD40LG, CFLAR, CHUK, CSNK2A1, CSNK2A2, CSNK2A3, CSNK2B, CXCL12, CXCL2, CXCL8, GADD45B, ICAM1, IKBKB, IKBKG, IL1B, IL1R1, IRAK1, IRAK4, LAT, LOC102723407, LTA, LTB, LTBR, MAP3K14, MAP3K7, MYD88, NFKB1, NFKB2, NFKBIA, PLAU, PLCG1, PLCG2, PRKCB, PRKCQ, PTGS2, RELA, RELB, RIGI, RIPK1, SYK, TAB1, TAB2, TAB3, TICAM1, TICAM2, TIRAP, TLR4, TNF, TNFAIP3, TNFRSF11A, TNFRSF13C, TNFRSF1A, TNFSF11, TNFSF13B, TNFSF14, TRADD, TRAF1, TRAF2, TRAF3, TRAF5, TRAF6, TRIM25, VCAM1, XIAP, ZAP70